DNA ligase (ligA, b2411, UniProt P15042); also called Polydeoxyribonucleotide synthase [NAD+]

Organism: Escherichia coli K-12 MG1655
EC: 6.5.1.2
Location: Cytoplasmic
General function: Involved in DNA ligase (NAD+) activity
Specific function: DNA ligase that catalyzes the formation of phosphodiester linkages between 5'-phosphoryl and 3'-hydroxyl groups in double-stranded DNA using NAD as a coenzyme and as the energy source for the reaction. It is essential for DNA replication and repair of damaged DNA

Reactions
DNAn + (deoxynucleotides)(m) + NAD => (deoxynucleotides)(m) + Nicotinamide ribotide + Adenosine monophosphate
NAD + (deoxyribonucleotide)(n) + (deoxyribonucleotide)(m) => Adenosine monophosphate + NMN + (deoxyribonucleotide)(n+m)

Metabolites
Adenosine monophosphate; Hydrogen ion; NAD; Nicotinamide ribotide; NMN; Water

Gene Ontology
Component: cell part; intracellular
Function: binding; catalytic activity; DNA binding; DNA ligase (NAD+) activity; DNA ligase activity; ligase activity; ligase activity, forming phosphoric ester bonds; nucleic acid binding
Process: cellular macromolecule metabolic process; DNA metabolic process; DNA repair; DNA replication; macromolecule metabolic process; metabolic process

References
PMID 9278503, PMID 9008158, PMID 16738553, PMID 3018436, PMID 17466627, PMID 11781321, PMID 18515356, PMID 9205837, PMID 15671015